Anti-PD-1 blocks T-cell suppression
Update on benefit of immunotherapy and targeted therapy in melanoma: the changing landscape. Neeharika Srivastava, et al. Cancer Manag Res. 2014;6:279-289. PMC4073973, F5

Anti-PD-1 blocks T-cell suppression. Blocking the PD-1–PD-L1 pathway by using either a PD-1 antibody or a PD-L1 antibody allows for T-lymphocytes to mount a robust immune response against tumor cells.Abbreviation: TCR, T-cell receptor.

Automatic matches of the figure's words to Homo sapiens gene names (unchecked): CD80, CD28, CD86, TRBV20OR9-2, TRA, TRB, TRD, TRG, CD274, PDCD1, RPL17
